Gca (MGI:MGI:1918521)
Organism: Mus musculus
Type: Gene Ontology causal activity model

Other statements:
- Gca (located in cytosol) [author statement supported by traceable reference: PMID 12529388]